Retinol dehydrogenase 8 (gene RDH8, UniProt Q9NYR8, HMDBP05439, locus 19p13.2); also called Photoreceptor outer segment all-trans retinol dehydrogenase

Organism: Homo sapiens
Type: enzyme
EC: 1.1.1.300
Location: Membrane; Multi-pass membrane protein (Potential)
General function: Involved in estradiol 17-beta-dehydrogenase activity
Specific function: Retinol dehydrogenase with a clear preference for NADP. Converts all-trans-retinal to all-trans-retinol. May play a role in the regeneration of visual pigment at high light intensity (By similarity).
Domains: adh_short (PF00106)

Associated metabolites
NADP; NADPH; Vitamin A; Retinal

Pathways
Retinol metabolism (map00830); Retinol Metabolism (SMP00074); Vitamin A Deficiency (SMP00336)

Gene Ontology
Biological process: estrogen biosynthetic process; retinol metabolic process; steroid biosynthetic process; visual perception; response to stimulus
Cellular component: cytoplasm; integral to plasma membrane
Component: cell part; intracellular part; cytoplasm
Function: binding; catalytic activity; oxidoreductase activity; steroid dehydrogenase activity; steroid dehydrogenase activity, acting on the ch-oh group of donors, nad or nadp as acceptor; estradiol 17-beta-dehydrogenase activity
Molecular function: estradiol 17-beta-dehydrogenase activity; nucleotide binding; NADP-retinol dehydrogenase activity; retinol dehydrogenase activity
Process: metabolic process; primary metabolic process; steroid metabolic process; estrogen biosynthetic process; oxidation reduction; steroid biosynthetic process; lipid metabolic process

References
PMID 14702039, PMID 10753906